Candidate Homo sapiens genes, from OCR of the figure and alias matching: PARP4, PARP15, PARP1, TIPARP, PARP16, TNKS, AKT2, AKT3, PARP14, PARP10, PARP3, PARP11, PARP12, AKT1, PARP6, PARP2, TNKS2, PARP9, PARP8, FOXO3

Caption: Molecular mechanism underlying the anticancer effects of flavone, apigenin, and luteolin on the Akt/FOXO3a/p27 pathway in regulating human breast cancer cell proliferation
Paper: Flavones inhibit breast cancer proliferation through the Akt/FOXO3a signaling pathway. Chia-Hung Lin, et al. BMC Cancer. 2015;15:958. PMC4682224, Fig. 6
Pathway figure: Molecular mechanism underlying the anticancer effects of flavone, apigenin, and luteolin on the Akt/FOXO3a/p27 pathway in regulating human breast cancer cell proliferation
